Synthesis of bile acids and bile salts via 24-hydroxycholesterol (SBML model, repository ai4curation/ai-gene-review) (part 2 of 2)

Publication: PMID 11969205, PMID 12543708, PMID 9717719
Annotated as: Reactome R-HSA-193775, GO:0006699

In the body, 24-hydroxycholesterol is synthesized in the brain, exported to the liver, and converted there to bile acids and bile salts. This pathway is only a minor source of bile acids and bile salts, but appears to be critical for the disposal of excess cholesterol from the brain (Bjorkhem et al. 1998; Javitt 2002).In the liver, conversion of 24-hydroxycholesterol to bile acids and bile salts is initiated with hydroxylation and oxidoreductase reactions to form 4-cholesten-7alpha,24(S)-diol-3-one. The pathway then branches: hydroxylation of 4-cholesten-7alpha,24(S)-diol-3-one to 4-cholesten-7alpha,12alpha,24(S)-triol-3-one leads ultimately to the formation of cholate, while its reduction to 5beta-cholestan-7alpha,24(S)-diol-3-one leads to chenodeoxycholate formation. In both branches, reactions in the cytosol, the mitochondrial matrix, and the peroxisomal matrix result in modifications to the ring structure, shortening and oxidation of the side chain, conversion to a Coenzyme A derivative, and conjugation with the amino acids glycine or taurine (Russell 2003). These reactions are outlined in the figure below. The final three reactions are identical to ones of bile salt synthesis initiated by 7alpha-hydroxylation and are shown as arrows with no substrates.

8. 5beta-cholestan-3alpha,7alpha,12alpha,24(S),27-pentol is oxidized to 3alpha,7alpha,12alpha,24(S)-tetrahydroxy-5beta-cholestan-27-al: O2 [mitochondrial matrix] [mitochondrial matrix] + H+ [mitochondrial matrix] [mitochondrial matrix] + 5beta-cholestan-3alpha,7alpha,12alpha,24(S),27-pentol [mitochondrial matrix] [mitochondrial matrix] + NADPH [mitochondrial matrix] [mitochondrial matrix] => 3alpha,7alpha,12alpha,24(S)-tetrahydroxy-5beta-cholestan-27-al [mitochondrial matrix] [mitochondrial matrix] + NADP+ [mitochondrial matrix] [mitochondrial matrix] + H2O [mitochondrial matrix] [mitochondrial matrix]
   catalyst: CYP27A1 [mitochondrial matrix] [mitochondrial matrix]
   Reactome R-HSA-193780, GO:0008395, PMID 1708392, PMID 9660774
   5beta-cholestan-3alpha,7alpha,12alpha,24(S),27-pentol, NADPH + H+, and O2 react to form 3alpha,7alpha,12alpha,24(S)-tetrahydroxy-5beta-cholestan-27-al, NADP+, and H2O. This oxidation reaction occurs in the mitochondrial matrix, catalyzed by CYP27A1.
9. Isomerization of 25(R) TetraHCA-CoA to (24R, 25R) 3alpha,7alpha,12alpha,24-tetrahydroxy-5beta-cholestanoyl-CoA: 25(R) TetraHCA-CoA [peroxisomal matrix] [peroxisomal matrix] => (24R, 25R) 3alpha,7alpha,12alpha,24-tetrahydroxy-5beta-cholestanoyl-CoA [peroxisomal matrix] [peroxisomal matrix]
   catalyst: AMACR [peroxisomal matrix] [peroxisomal matrix]
   Reactome R-HSA-193763, GO:0008111, EC 5.1.99.4, PMID 7649182, PMID 11060344, PMID 10655068
   The isomerization of 25(R) TetraHCA-CoA to (24R, 25R) 3alpha,7alpha,12alpha,24-tetrahydroxy-5beta-cholestanoyl-CoA, catalyzed by 2-methylacyl-CoA racemase, occurs in the peroxisomal matrix.
10. TetraHCA is conjugated with Coenzyme A (SLC27A2 VLCS): CoA-SH [cytosol] [cytosol] + TetraHCA [cytosol] [cytosol] + ATP [cytosol] [cytosol] => 25(R) TetraHCA-CoA [cytosol] [cytosol] + H2O [cytosol] [cytosol] + AMP [cytosol] [cytosol] + PPi [cytosol] [cytosol]
   catalyst: SLC27A2 [endoplasmic reticulum membrane] [endoplasmic reticulum membrane]
   Reactome R-HSA-193727, GO:0004467, EC 6.2.1.3, PMID 10479480, PMID 10749848, PMID 11980911
   TetraHCA (25(R) 3alpha,7alpha,12alpha,24(S)-tetrahydroxy-5beta-cholestanoate), coenzyme A, and ATP react to form the CoA conjugate of 25(R) TetraHCA, AMP, pyrophosphate and water. This cytosolic reaction is catalyzed by SLC27A2 (VLCS). SLC27A5 (BACS) also catalyzes this reaction; the relative contributions of the two enzymes to de novo bile acid synthesis in vivo are not certain (Mihalik et al. 2002).
11. 3,7,24THCA is conjugated with Coenzyme A (SLC27A2 VLCS): 3,7,24THCA [cytosol] [cytosol] + CoA-SH [cytosol] [cytosol] + ATP [cytosol] [cytosol] => 3,7,24THCA-CoA [cytosol] [cytosol] + H2O [cytosol] [cytosol] + AMP [cytosol] [cytosol] + PPi [cytosol] [cytosol]
   catalyst: SLC27A2 [endoplasmic reticulum membrane] [endoplasmic reticulum membrane]
   Reactome R-HSA-193743, GO:0004467, EC 6.2.1.3, PMID 10479480, PMID 10749848, PMID 11980911
   3,7,24THCA (25(R) 3alpha,7alpha,24(S)-trihydroxy-5beta-cholestanoate), coenzyme A, and ATP react to form the CoA conjugate of 3,7,24THCA, AMP, pyrophosphate and water. This cytosolic reaction is catalyzed by SLC27A2 (VLCS). SLC27A5 (BACS) also catalyzes this reaction; the relative contributions of the two enzymes to de novo bile acid synthesis in vivo are not certain (Mihalik et al. 2002).
12. 5beta-cholestan-3alpha,7alpha,12alpha,24(S)-tetrol is hydroxylated to 5beta-cholestan-3alpha,7alpha,12alpha,24(S), 27-pentol: O2 [mitochondrial matrix] [mitochondrial matrix] + H+ [mitochondrial matrix] [mitochondrial matrix] + 5beta-cholestan-3alpha,7alpha,12alpha,24(S)-tetrol [mitochondrial matrix] [mitochondrial matrix] + NADPH [mitochondrial matrix] [mitochondrial matrix] => 5beta-cholestan-3alpha,7alpha,12alpha,24(S),27-pentol [mitochondrial matrix] [mitochondrial matrix] + NADP+ [mitochondrial matrix] [mitochondrial matrix] + H2O [mitochondrial matrix] [mitochondrial matrix]
   catalyst: CYP27A1 [mitochondrial matrix] [mitochondrial matrix]
   Reactome R-HSA-193787, GO:0008395, PMID 1708392, PMID 2019602, PMID 9660774
   5beta-cholestan-3alpha,7alpha,12alpha,24(S)-tetrol, NADPH + H+, and O2 react to form 5beta-cholestan-3alpha,7alpha,12alpha,24(S),27-pentol, NADP+, and H2O. This reaction occurs in the mitochondrial matrix, catalyzed by CYP27A1.
13. 5Beta-cholestan-7alpha,12alpha,24(S)-triol-3-one is reduced to 5beta-cholestan-3alpha,7alpha,12alpha,24(S)-tetrol: 5beta-cholestan-7alpha,12alpha,24(S)-triol-3-one [cytosol] [cytosol] + NADPH [cytosol] [cytosol] + H+ [cytosol] [cytosol] => 5beta-cholestan-3alpha,7alpha,12alpha,24(S)-tetrol [cytosol] [cytosol] + NADP+ [cytosol] [cytosol]
   catalyst: Aldo-keto reductase family [cytosol] [cytosol]
   Reactome R-HSA-193781, GO:0004033, EC 1.1.1, PMID 11158055, PMID 12543708
   5Beta-cholesten-7alpha,12alpha,24(S)-triol-3-one and NADPH + H+ form 5beta-cholestan-3alpha,7alpha,12alpha,24(S)-tetrol and NAPDP+. The reaction is catalyzed by 3alpha-hydroxysteroid dehydrogenase (AKR1C4), a cytosolic enzyme belonging to the aldo-keto reductase family (Dufort et al. 2001). Biochemical studies with rat proteins raise the possibility that other related enzymes may also carry out this reaction in vivo (Russell 2003).
14. TetraHCA is translocated from the mitochondrial matrix to the cytosol: TetraHCA [mitochondrial matrix] [mitochondrial matrix] => TetraHCA [cytosol] [cytosol]
   Reactome R-HSA-193722, PMID 12543708, PMID 11980911
   TetraHCA (3alpha,7alpha,12alpha,24(S)-tetrahydroxy-5beta-cholestanoate) is translocated from the mitochondrial matrix to the cytosol. The transporter that mediates its passage across the inner mitochondrial membrane has not been identified (Russell 2003). VLCS (SLC27A2), one of the enzymes that catalyzes CoA conjugation of TetraHCA, may also be present in peroxisomes, and Mihalik et al. (2002) have hypothesized that TetraHCA could be translocated unchanged from the mitochondrial matrix to the peroxisomal matrix and undergo conjugation there.
15. 25(R) TetraHCA-CoA is translocated from the cytosol to the peroxisome: 25(R) TetraHCA-CoA [cytosol] [cytosol] => 25(R) TetraHCA-CoA [peroxisomal matrix] [peroxisomal matrix]
   Reactome R-HSA-193761, PMID 12543708, PMID 12966071
   25(R) TetraHCA-CoA is transported from the cytosol into the peroxisome.
16. Cholest-5-ene-3beta,7alpha,24(S)-triol is oxidized and isomerized to 4-cholesten-7alpha,24(S)-diol-3-one: CHOL7a,24(S)DIOL [endoplasmic reticulum membrane] [endoplasmic reticulum membrane] + NAD+ [cytosol] [cytosol] => 4CHOL7a,24(S)DONE [endoplasmic reticulum membrane] [endoplasmic reticulum membrane] + NADH [cytosol] [cytosol] + H+ [cytosol] [cytosol]
   catalyst: HSD3B7 [endoplasmic reticulum membrane] [endoplasmic reticulum membrane]
   Reactome R-HSA-193789, GO:0003854, EC 1.1.1.145, PMID 12679481, PMID 11067870
   Cholest-5-ene-3beta,7alpha,24(S)-triol and NAD+ react to form 4-cholesten-7alpha,24(S)-diol-3-one and NADH + H+, catalyzed by HSD3B7 (3 beta-hydroxysteroid dehydrogenase type 7) in the endoplasmic reticulum membrane. Its function in vivo has been confirmed in studies of patients with defects in bile acid synthesis (Schwarz et al. 2000).
17. 5beta-cholestan-3alpha,7alpha,24(S)-triol is translocated from the cytosol to the mitochondrial matrix: 5beta-cholestan-3alpha,7alpha,24(S)-triol [cytosol] [cytosol] => 5β-CHOL3α,7α,24(s)-triol [mitochondrial matrix] [mitochondrial matrix]
   Reactome R-HSA-193715, PMID 12543708
   5beta-cholestan-3alpha,7alpha,24(S)-triol is transported from the cytosol to the mitochondrial matrix. The transporter that mediates its passage across the inner mitochondrial membrane is unknown: the StAR protein that performs this function for cholesterol at the start of steroid hormone biosynthesis is excluded as StAR is not expressed in liver. Other members of the START family of transporters are candidates, however (Russell 2003).
18. Efflux of 24-hydroxycholesterol: 24OH-CHOL [endoplasmic reticulum membrane] [endoplasmic reticulum membrane] => 24OH-CHOL [extracellular region] [extracellular region]
   Reactome R-HSA-193776, PMID 8790411, PMID 9717719
   24-hydroxycholesterol is transported from the endoplasmic reticulum to the extracellular space. In humans, this event is the major source of 24-hydroxycholesterol in the blood and is the means by which the molecule, generated from cholesterol in the brain, is transported to the liver for conversion to bile acids and bile salts. While transport proteins are likely to play a role in this process, and the 24-hydroxycholesterol is likely to occur as part of a lipoprotein complex in the blood, the relevant proteins have not been identified (Lutjohann et al. 1996; Bjorkhem et al. 1998).
19. 5beta-cholestan-7alpha,24(S)-diol-3-one is reduced to 5beta-cholestan-3alpha,7alpha,24(S)-triol: 5beta-cholestan-7alpha,24(S)-diol-3-one [cytosol] [cytosol] + NADPH [cytosol] [cytosol] + H+ [cytosol] [cytosol] => NADP+ [cytosol] [cytosol] + 5beta-cholestan-3alpha,7alpha,24(S)-triol [cytosol] [cytosol]
   catalyst: Aldo-keto reductase family [cytosol] [cytosol]
   Reactome R-HSA-193758, GO:0004033, EC 1.1.1, PMID 11158055, PMID 12543708
   5Beta-cholesten-7alpha,24(S)-diol-3-one and NADPH + H+ form 5beta-cholestan-3alpha,7alpha,24(S)-triol and NAPDP+. The reaction is catalyzed by 3alpha-hydroxysteroid dehydrogenase (AKR1C4), a cytosolic enzyme belonging to the aldo-keto reductase family (Dufort et al. 2001). Biochemical studies with rat proteins raise the possibility that other related enzymes may also carry out this reaction in vivo (Russell 2003).
20. 3,7,24THCA is translocated from the mitochondrial matrix to the cytosol: 3,7,24THCA [mitochondrial matrix] [mitochondrial matrix] => 3,7,24THCA [cytosol] [cytosol]
   Reactome R-HSA-193786, PMID 12543708, PMID 11980911
   3,7,24THCA (3alpha,7alpha,24(S)-trihydroxy-5beta-cholestanoate) is translocated from the mitochondrial matrix to the cytosol. The transporter that mediates its passage across the inner mitochondrial membrane has not been identified (Russell 2003). VLCS (SLC27A2), one of the enzymes that catalyzes CoA conjugation of 3,7,24THCA, may also be present in peroxisomes, and Mihalik et al. (2002) have hypothesized that 3,7,24THCA could be translocated unchanged from the mitochondrial matrix to the peroxisomal matrix and undergo conjugation there.
21. CYP39A1 7-hydroxylates 24OH-CHOL: NADPH [cytosol] [cytosol] + O2 [cytosol] [cytosol] + H+ [cytosol] [cytosol] + 24OH-CHOL [endoplasmic reticulum membrane] [endoplasmic reticulum membrane] => CHOL7a,24(S)DIOL [endoplasmic reticulum membrane] [endoplasmic reticulum membrane] + NADP+ [cytosol] [cytosol] + H2O [cytosol] [cytosol]
   catalyst: CYP39A1 [endoplasmic reticulum membrane] [endoplasmic reticulum membrane]
   Reactome R-HSA-192178, GO:0008396, PMID 10748047
   24-hydroxycholesterol 7-alpha-hydroxylase (CYP39A1), located on the ER membrane, 7-alpha-hydroxylates 24-hydroxycholesterol (24OH-CHOL) to cholest-5-ene-3beta,7alpha,24-triol (CHOL7a,24(S)DIOL). In the body, expression of CYP39A1 is restricted to the liver and is involved in bile acid metabolism (Li-Hawkins et al. 2000).
22. 3,7,24THCA-CoA is translocated from the cytosol to the peroxisome: 3,7,24THCA-CoA [cytosol] [cytosol] => 3,7,24THCA-CoA [peroxisomal matrix] [peroxisomal matrix]
   Reactome R-HSA-193753, PMID 12543708, PMID 12966071
   3,7,24THCA-CoA is transported from the cytosol into the peroxisome.
23. CYP27A1 27-hydroxylates 5β-CHOL3α,7α,24(s)-triol: O2 [mitochondrial matrix] [mitochondrial matrix] + H+ [mitochondrial matrix] [mitochondrial matrix] + 5β-CHOL3α,7α,24(s)-triol [mitochondrial matrix] [mitochondrial matrix] + NADPH [mitochondrial matrix] [mitochondrial matrix] => 5bCHOL3a,7a,24(s),27-tetrol [mitochondrial matrix] [mitochondrial matrix] + NADP+ [mitochondrial matrix] [mitochondrial matrix] + H2O [mitochondrial matrix] [mitochondrial matrix]
   catalyst: CYP27A1 [mitochondrial matrix] [mitochondrial matrix]
   Reactome R-HSA-193792, GO:0008395, PMID 1708392, PMID 2019602, PMID 9660774
   5β-cholestan-3α,7α,24(S)-triol, NADPH + H+, and O2 react to form 5β-cholestan-3α,7α,24(S),27-tetrol, NADP+, and H2O. This reaction occurs in the mitochondrial matrix, catalyzed by CYP27A1.
24. Influx of 24-hydroxycholesterol: 24OH-CHOL [extracellular region] [extracellular region] => 24OH-CHOL [endoplasmic reticulum membrane] [endoplasmic reticulum membrane]
   Reactome R-HSA-193767, PMID 8790411, PMID 9717719
   24-hydroxycholesterol is transported from the extracellular space to the endoplasmic reticulum. In humans, this event is the means by which the molecule, generated from cholesterol in the brain, is taken up by liver cells for conversion to bile acids and bile salts. While transport proteins are likely to play a role in this process, these proteins have not been identified (Lutjohann et al. 1996; Bjorkhem et al. 1998).
25. 3alpha,7alpha,12alpha,24(S)-tetrahydroxy-5beta-cholestan-27-al is oxidized to 3alpha,7alpha,12alpha,24(S)-tetrahydroxy-5beta-cholestanoate (TetraHCA): 3alpha,7alpha,12alpha,24(S)-tetrahydroxy-5beta-cholestan-27-al [mitochondrial matrix] [mitochondrial matrix] + O2 [mitochondrial matrix] [mitochondrial matrix] + H+ [mitochondrial matrix] [mitochondrial matrix] + NADPH [mitochondrial matrix] [mitochondrial matrix] => NADP+ [mitochondrial matrix] [mitochondrial matrix] + H2O [mitochondrial matrix] [mitochondrial matrix] + TetraHCA [mitochondrial matrix] [mitochondrial matrix]
   catalyst: CYP27A1 [mitochondrial matrix] [mitochondrial matrix]
   Reactome R-HSA-193713, GO:0008395, PMID 1708392, PMID 9660774
   3alpha,7alpha,12alpha,24(S)-tetrahydroxy-5beta-cholestan-27-al, NADPH + H+, and O2 react to form 3alpha,7alpha,12alpha,24(S)-tetrahydroxy-5beta-cholestanoate (TetraHCA), NADP+, and H2O. This oxidation reaction occurs in the mitochondrial matrix, catalyzed by CYP27A1.
26. CYP46A1 24-hydroxylates CHOL: CHOL [endoplasmic reticulum membrane] [endoplasmic reticulum membrane] + NADPH [cytosol] [cytosol] + O2 [cytosol] [cytosol] + H+ [cytosol] [cytosol] => NADP+ [cytosol] [cytosol] + H2O [cytosol] [cytosol] + 24OH-CHOL [endoplasmic reticulum membrane] [endoplasmic reticulum membrane]
   catalyst: CYP46A1 [endoplasmic reticulum membrane] [endoplasmic reticulum membrane]
   Reactome R-HSA-192061, GO:0033781, EC 1.14.14.25, PMID 14640697, PMID 10377398, PMID 11969205
   Cholesterol 24-hydroxylase (CYP46A1), an enzyme associated with the ER membrane, catalyses the 24-hydroxylation of cholesterol (CHOL) to 24-hydroxycholesterol (24OH-CHOL). In the body, this enzyme is expressed predominantly in the brain and is thought to play a major role in cholesterol turnover there (Lund et al. 1999, Mast et al. 2003).
27. 5beta-cholestan-3alpha,7alpha,12alpha,24(S)-tetrol is translocated from the cytosol to the mitochondrial matrix: 5beta-cholestan-3alpha,7alpha,12alpha,24(S)-tetrol [cytosol] [cytosol] => 5beta-cholestan-3alpha,7alpha,12alpha,24(S)-tetrol [mitochondrial matrix] [mitochondrial matrix]
   Reactome R-HSA-193774, PMID 12543708
   5beta-cholestan-3alpha,7alpha,12alpha,24(S)-tetrol is translocated from the cytosol to the mitochondrial matrix. The transporter that mediates its passage across the inner mitochondrial membrane is unknown: the StAR protein that performs this function for cholesterol at the start of steroid hormone biosynthesis is excluded as StAR is not expressed in liver. Other members of the START family of transporters are candidates, however (Russell 2003).
28. 5beta-cholestan-3alpha,7alpha,24(S),27-tetrol is oxidized to 3alpha,7alpha,24(S)-trihydroxy-5beta-cholestan-27-al: O2 [mitochondrial matrix] [mitochondrial matrix] + H+ [mitochondrial matrix] [mitochondrial matrix] + 5bCHOL3a,7a,24(s),27-tetrol [mitochondrial matrix] [mitochondrial matrix] + NADPH [mitochondrial matrix] [mitochondrial matrix] => NADP+ [mitochondrial matrix] [mitochondrial matrix] + 3alpha,7alpha,24(S)-trihydroxy-5beta-cholestan-27-al [mitochondrial matrix] [mitochondrial matrix] + H2O [mitochondrial matrix] [mitochondrial matrix]
   catalyst: CYP27A1 [mitochondrial matrix] [mitochondrial matrix]
   Reactome R-HSA-193719, GO:0008395, PMID 1708392, PMID 9660774
   5beta-cholestan-3alpha,7alpha,24(S),27-tetrol, NADPH + H+, and O2 react to form 3alpha,7alpha,24(S)-trihydroxy-5beta-cholestan-27-al, NADP+, and H2O. This oxidation reaction occurs in the mitochondrial matrix, catalyzed by CYP27A1.